Male androgenetic alopecia☆
Male androgenetic alopecia☆. Gabriel Lazzeri Cortez, et al. An Bras Dermatol. 2025;100(2). PMC11962920, F2

Androgen-dependent signaling pathway in the dermal papilla cells
